OptFlux repository model iAL1006: Alanine, aspartate and glutamate metabolism
Organism: an organism that the file does not name
20 reactions and 30 genes.

- L-alanine_C3H7NO2 + glyoxylate_C2H2O3 <=> glycine_C2H5NO2 + pyruvate_C3H4O3 in the peroxisome. L-alanine:glyoxylate aminotransferase (EC 2.6.1.44), encoded by Pc16g02790.
- 2-oxoglutarate_C5H6O5 + NADPH_C21H30N7O17P3 + L-glutamine_C5H10N2O3 => 2 L-glutamate_C5H9NO4 + NADP(+)_C21H28N7O17P3 in the cytosol. L-glutamate:NADP+ oxidoreductase (transaminating) (EC 1.4.1.13), encoded by Pc22g11310.
- H2O_H2O + L-glutamate_C5H9NO4 + NAD(+)_C21H27N7O14P2 => NADH_C21H29N7O14P2 + 2-oxoglutarate_C5H6O5 + NH3_H3N in the cytosol. L-glutamate:NAD+ oxidoreductase (deaminating) (EC 1.4.1.2), encoded by Pc22g08300.
- 2-oxoglutarate_C5H6O5 + NH3_H3N + NADPH_C21H30N7O17P3 => H2O_H2O + L-glutamate_C5H9NO4 + NADP(+)_C21H28N7O17P3 in the cytosol. L-glutamate:NADP+ oxidoreductase (deaminating) (EC 1.4.1.4), encoded by Pc22g17560.
- NH3_H3N + L-glutamate_C5H9NO4 + ATP_C10H16N5O13P3 => phosphate_H3O4P + ADP_C10H15N5O10P2 + L-glutamine_C5H10N2O3 in the cytosol. L-glutamate:ammonia ligase (ADP-forming) (EC 6.3.1.2), encoded by (Pc22g03070 or Pc12g14940) or Pc20g13560.
- H2O_H2O + L-glutamine_C5H10N2O3 => NH3_H3N + L-glutamate_C5H9NO4 in the cytosol. L-glutamine amidohydrolase (EC 3.5.1.2), encoded by Pc18g00850.
- L-aspartate_C4H7NO4 + 2-oxoglutarate_C5H6O5 <=> L-glutamate_C5H9NO4 + oxaloacetate_C4H4O5 in the cytosol. L-aspartate:2-oxoglutarate aminotransferase (EC 2.6.1.1), encoded by (Pc22g23100 or Pc22g23830) or Pc22g05940.
- L-alanine_C3H7NO2 + 2-oxoglutarate_C5H6O5 <=> pyruvate_C3H4O3 + L-glutamate_C5H9NO4 in the cytosol. L-alanine:2-oxoglutarate aminotransferase (EC 2.6.1.2), encoded by Pc12g09430.
- L-glutamate_C5H9NO4 => gamma-aminobutyrate_C4H9NO2 + CO2_CO2 in the cytosol. L-glutamate 1-carboxy-lyase (4-aminobutanoate-forming) (EC 4.1.1.15), encoded by (Pc16g00770 or Pc22g00970) or Pc13g09350.
- pyruvate_C3H4O3 + L-serine_C3H7NO3 => L-alanine_C3H7NO2 + 3-hydroxypyruvate_C3H4O4 in the cytosol. L-serine:pyruvate aminotransferase (EC 2.6.1.44), encoded by Pc16g02790.
- L-aspartate_C4H7NO4 + NH3_H3N + ATP_C10H16N5O13P3 => AMP_C10H14N5O7P + L-asparagine_C4H8N2O3 + diphosphate_H4O7P2 in the cytosol. L-aspartate:ammonia ligase (AMP-forming) (EC 6.3.1.1), encoded by Pc22g05660.
- H2O_H2O + L-asparagine_C4H8N2O3 => L-aspartate_C4H7NO4 + NH3_H3N in the cytosol. L-asparagine amidohydrolase (EC 3.5.1.1), encoded by (Pc20g04710 or Pc12g09000) or Pc21g06440.
- H2O_H2O + L-aspartate_C4H7NO4 + ATP_C10H16N5O13P3 + L-glutamine_C5H10N2O3 => AMP_C10H14N5O7P + L-glutamate_C5H9NO4 + L-asparagine_C4H8N2O3 + diphosphate_H4O7P2 in the cytosol. L-aspartate:L-glutamine amido-ligase (AMP-forming) (EC 6.3.5.4), encoded by Pc22g17940 or Pc21g12620.
- H2O_H2O + L-aspartate_C4H7NO4 + O2_O2 => NH3_H3N + H2O2_H2O2 + oxaloacetate_C4H4O5 in the cytosol. L-aspartic acid:oxygen oxidoreductase (deaminating) (EC 1.4.3.2), encoded by Pc20g15180 or Pc16g06420.
- L-aspartate_C4H7NO4 + ATP_C10H16N5O13P3 => ADP_C10H15N5O10P2 + 4-phospho-L-aspartate_C4H8NO7P in the cytosol. ATP:L-aspartate 4-phosphotransferase (EC 2.7.2.4), encoded by Pc20g00640.
- NADPH_C21H30N7O17P3 + 4-phospho-L-aspartate_C4H8NO7P => phosphate_H3O4P + L-aspartate 4-semialdehyde_C4H7NO3 + NADP(+)_C21H28N7O17P3 in the cytosol. L-aspartate-4-semialdehyde:NADP+ oxidoreductase (phosphorylating) (EC 1.2.1.11), encoded by Pc20g02910.
- beta-D-fructofuranose 6-phosphate_C6H13O9P + L-glutamine_C5H10N2O3 => D-glucosamine 6-phosphate_C6H14NO8P + L-glutamate_C5H9NO4 in the cytosol. glucosamine-fructose-6-phosphate aminotransferase (EC 2.6.1.16), encoded by Pc14g01120.
- NAD(+)_C21H27N7O14P2 + H2O_H2O + L-glutamate_C5H9NO4 => NH3_H3N + NADH_C21H29N7O14P2 + 2-oxoglutarate_C5H6O5 in the mitochondria. L-glutamate:NAD+ oxidoreductase (deaminating) (EC 1.4.1.2), encoded by Pc22g08300.
- gamma-aminobutyrate_C4H9NO2 + 2-oxoglutarate_C5H6O5 => L-glutamate_C5H9NO4 + succinate semialdehyde_C4H6O3 in the mitochondria. 4-aminobutanoate:2-oxoglutarate aminotransferase (EC 2.6.1.19), encoded by Pc21g17880.
- L-aspartate_C4H7NO4 + 2-oxoglutarate_C5H6O5 <=> oxaloacetate_C4H4O5 + L-glutamate_C5H9NO4 in the mitochondria. L-aspartate:2-oxoglutarate aminotransferase (EC 2.6.1.1), encoded by (Pc22g13130 or Pc22g19440) or Pc22g00210.

Genes: Pc22g11310, Pc22g08300, Pc21g17880, Pc22g17560, Pc18g00850, Pc22g03070, Pc12g14940, Pc20g13560, Pc16g02790, Pc14g01120, Pc22g23100, Pc22g23830, Pc22g05940, Pc22g13130, Pc22g19440, Pc22g00210, Pc22g05660, Pc22g17940, Pc21g12620, Pc20g04710, Pc12g09000, Pc21g06440, Pc12g09430, Pc16g00770, Pc22g00970, Pc13g09350, Pc20g15180, Pc16g06420, Pc20g00640, Pc20g02910